Organism: Homo sapiens
Assembly: Heterooctamer

Components:
1. myo-inositol hexakisphosphate (CHEBI:17401), 1 copy
2. manganese(2+) (CHEBI:29035), 2 copies
3. STRN (Striatin, UniProt O43815), 4 copies
4. PPP2R1A (Serine/threonine-protein phosphatase 2A 65 kDa regulatory subunit A alpha isoform, UniProt P30153), 1 copy
5. PPP2CA (Serine/threonine-protein phosphatase 2A catalytic subunit alpha isoform, UniProt P67775), 1 copy
6. STRIP1 (Striatin-interacting protein 1, UniProt Q5VSL9), 1 copy
7. MOB4 (MOB-like protein phocein, UniProt Q9Y3A3), 1 copy

EC: 3.1.3.16
Rhea reactions: RHEA:20629
Evidence: biological system reconstruction evidence based on paralogy evidence used in manual assertion (ECO:0005546)
References: PMID 33633399

Complex: STRIPAK complex, STRIP1-STRN variant
Complex Portal accession: CPX-8604
Also called: Striatin-interacting phosphatase and kinase complex

Multisubunit protein phosphatase complex which acts as a signaling hub to recruit multiple catalytic and regulatory binding partners Key negative regulator of the Hippo pathway that controls tissue homeostasis and suppresses tumorigenesis. Recruited to auto-activated STK3/4 (Q13188/Q13043) via the adaptor protein SLMAP (Q14BN4) to reverse T-loop phosphorylation of these Hippo kinases, limiting their activation through feedback inhibition. Inositol hexakisphosphate acts to sense the cellular phosphate balance and may regulate phosphatase activity by stabilizing STRIP1, enabling STRIPAK assembly.

Properties: Four striatin molecules form two parallel dimers via their coiled-coil domains, which then interact in an anti-parallel fashion through their N-terminal end to further assemble into a rod-like homotetramer. Each protomer associates with the other three protomers through hydrophobic interactions. STRIP1 forms the central hub of the STRIPAK core complex and interacts with PP2CA, striatin and MOB4. Only one out of four WD40 domains of the STRN tetramer appears to be involved in complex formation, the remaining three may be tethered to the STRIPAK core through long, flexible linkers, binding potential regulators and substrates to the catalytic core..

Gene Ontology: FAR/SIN/STRIPAK complex (GO:0090443); regulation of hippo signaling (GO:0035330); phosphoprotein phosphatase activity (GO:0004721)